Chorismate biosynthesis in Chlorobaculum parvum (strain DSM 263 / NCIMB 8327) (Chlorobium vibrioforme subsp. thiosulfatophilum)

Class: Metabolic intermediate biosynthesis

Sub-pathway: chorismate from D-erythrose 4-phosphate and phosphoenolpyruvate
Step 2 of 7: 3-dehydroquinate synthase, gene aroB (Cpar_0758), UniProt B3QMM2, EC 4.2.3.4
  7-phospho-2-dehydro-3-deoxy-D-arabino-heptonate = 3-dehydroquinate + phosphate [RHEA:21968]
  Cofactors: Co(2+), Zn(2+), NAD(+)
  Location: Cytoplasm
  Evidence for the pathway: by sequence model
Step 5 of 7: Shikimate kinase, gene aroK (Cpar_0759), UniProt B3QMM3, EC 2.7.1.71
  shikimate + ATP = 3-phosphoshikimate + ADP + H(+) [RHEA:13121]
  Cofactors: Mg(2+)
  Location: Cytoplasm
  Function: Catalyzes the specific phosphorylation of the 3-hydroxyl group of shikimic acid using ATP as a cosubstrate.
  Evidence for the pathway: by sequence model
Step 6 of 7: 3-phosphoshikimate 1-carboxyvinyltransferase, gene aroA (Cpar_0290), UniProt B3QQU6, EC 2.5.1.19
  3-phosphoshikimate + phosphoenolpyruvate => 5-O-(1-carboxyvinyl)-3-phosphoshikimate + phosphate [RHEA:21256]
  Location: Cytoplasm
  Evidence for the pathway: by sequence model
Step 7 of 7: Chorismate synthase, gene aroC (Cpar_0731), UniProt B3QMJ7, EC 4.2.3.5
  5-O-(1-carboxyvinyl)-3-phosphoshikimate = chorismate + phosphate [RHEA:21020]
  Cofactors: FMNH2
  Evidence for the pathway: by sequence model
